Ortholog: mitogen-activated protein kinase kinase
KEGG ortholog K11227
Symbol: PBS2
EC: 2.7.12.2

Pathways
  MAPK signaling pathway - yeast (map04011)
  Mitophagy - yeast (map04139)

Functional classification
  KEGG Orthology (KO) > Brite Hierarchies > Protein families: metabolism > Protein kinases
  Enzymes > 2. Transferases > 2.7  Transferring phosphorus-containing groups > 2.7.12  Dual-specificity kinases (those acting on Ser/Thr and Tyr residues) > 2.7.12.2  mitogen-activated protein kinase kinase
  Protein kinases > Serine/threonine kinases: STE group > STE7 family

Genes in model organisms
  Saccharomyces cerevisiae (budding yeast): PBS2
  Schizosaccharomyces pombe (fission yeast): wis1

Cross-references
  COG: COG0515
  GO: 0004708

References
  Brewster JL et al. An osmosensing signal transduction pathway in yeast. Science 259:1760-3 (1993) PMID:7681220
  Cullen PJ et al. A signaling mucin at the head of the Cdc42- and MAPK-dependent filamentous growth pathway in yeast. Genes Dev 18:1695-708 (2004) doi:10.1101/gad.1178604
